L-Lysine (cpd00039) in ModelSEED biochemistry

formula C6H15N2O2, charge 1, mass 147.0; SMILES [NH3+]CCCC[C@H]([NH3+])C(=O)[O-]; InChIKey KDXKERNSBIXSRK-YFKPBYRVSA-O

Synonyms: (2S)-2,6-diammoniohexanoate; 2,6-Diaminohexanoic acid; 2,6-diaminohexanoic acid; K; L-lys; L-lysine monocation; L-lysinium; L-lysinium(1+)

KEGG C00047; MetaCyc LYS; ChEBI 32551; BiGG lys__L

Formed in:
- H+ + meso-2,6-Diaminopimelate => CO2 + L-Lysine (rxn00313, EC 4.1.1.20)
- H2O + NADP + Lysopine <=> NADPH + Pyruvate + L-Lysine + H+ (rxn00314, EC 1.5.1.16)
- H2O + N6-Acetyl-L-lysine <=> Acetate + L-Lysine (rxn00318, EC 3.5.1.17)
- H2O + H+ + N6-Acyl-L-lysine <=> L-Lysine + Carboxylic acid (rxn00389, EC 3.5.1.17)
- H2O + O2 + N6-Methyl-L-lysine => H2O2 + L-Lysine + Formaldehyde (rxn00434, EC 1.5.3.4)
- H2O + NAD + Saccharopine <=> NADH + 2-Oxoglutarate + L-Lysine + H+ (rxn00510, EC 1.5.1.7)
- H2O + NADP + Saccharopine <=> NADPH + 2-Oxoglutarate + L-Lysine + H+ (rxn00511, EC 1.5.1.8)
- H2O + beta-Alanyl-L-lysine <=> L-Lysine + beta-Alanine (rxn00660, EC 3.4.13.4)
- H2O + Biocytin <=> L-Lysine + BIOT (rxn00795, EC 3.5.1.12)
- H2O + N2-Acetyl-L-lysine <=> Acetate + L-Lysine (rxn04660, EC 3.5.1.-)
- H2O [inside] + ATP [inside] + L-Lysine [outside] => ADP [inside] + Phosphate [inside] + L-Lysine [inside] + H+ [inside] (rxn05151, EC 3.6.3.21)
- L-Lysine [inside] + H+ [outside] <=> L-Lysine [outside] + H+ [inside] (rxn05305)
- L-Lysine [outside] + H+ [outside] + Cadaverine [inside] <=> L-Lysine [inside] + H+ [inside] + Cadaverine [outside] (rxn08187)
- H2O + fructoselysine Phosphate <=> L-Lysine + H+ + D-glucose-6-phosphate (rxn08530)
- L-Lysine [outside] + H+ [outside] <=> L-Lysine [inside] + H+ [inside] (rxn08854)
- L-Lysine [inside] <=> L-Lysine [outside] (rxn08856)
- H2O + Fructoselysine 6-phosphate <=> L-Lysine + D-glucose-6-phosphate (rxn11511, EC 3.5.-.-)
- L-Lysine [outside] + H+ [third compartment] <=> L-Lysine [inside] + H+ [inside] (rxn12378)
- H2O + Fructoselysine 6-phosphate <=> L-Lysine + alpha-D-Glucose 6-phosphate (rxn15721, EC 3.5.-.-)
- H2O + Fructoselysine 6-phosphate <=> L-Lysine + beta-D-Glucose 6-phosphate (rxn15723, EC 3.5.-.-)
- H2O + LysW-gamma-L-lysine <=> L-Lysine + alpha-Aminoadipate carrier protein LysW (rxn16621, EC 3.5.1.ai)
- H2O + H+ + Acyl-L-Lysines <=> L-Lysine + Carboxylates (rxn19052, EC 3.5.1.17)
- L-Lysine [outside] + Cadaverine [inside] <=> L-Lysine [inside] + Cadaverine [outside] (rxn29100)
- NAD + Saccharopine => NADH + 2-Oxoglutarate + L-Lysine (rxn30566, EC 1.5.1.7-)
- NADP + Saccharopine => NADPH + 2-Oxoglutarate + L-Lysine (rxn30567, EC 1.5.1.8-)
- H2O + (2S)-2,6-diamino-N-[(2S)-1-phenylpropan-2-yl]hexanamide <=> L-Lysine + Dextroamphetamine (rxn46463)
- H2O + Peptide-with-C-terminal-Lysine <=> L-Lysine + Peptides-holder (rxn46756)
- H2O + Dipeptides-With-C-Terminal-Lys <=> L-Lysine + Amino-Acids-20 (rxn47319)
- epsilon-(gamma-L-glutamyl)-L-lysine <=> L-Lysine + 5-Oxoproline (rxn47324, EC 4.3.2.8)
- H2O + biocytin <=> L-Lysine + BIOT (rxn48436)
- H2O + Peptide-with-N-terminal-Lysine <=> L-Lysine + N-Terminal amino acid (rxn48488, EC 3.4.11.15)
- H2O + H+ + an N(6)-acyl-L-lysine <=> L-Lysine + a carboxylate (rxn49632)
- H2O + [amino-group carrier protein]-C-terminal-gamma-(L-lysyl)-L-glutamate <=> L-Lysine + [amino-group carrier protein]-C-terminal-L-glutamate (rxn52673)
- H2O + N(2)-(4-aminobutanoyl)-L-lysine <=> L-Lysine + GABA (rxn54693)
- H2O + dynorphin A-(1-13) <=> L-Lysine + dynorphin A-(1-12) (rxn55487)
- H2O + N-(9Z-octadecenoyl)-L-lysine <=> L-Lysine + Oleate (rxn55626)
- H2O + H+ + an N-(fatty acyl)-L-lysine <=> L-Lysine + Carboxylic acid (rxn55627)
- L-Lysine [inside] + Ornithine [outside] <=> L-Lysine [outside] + Ornithine [inside] (rxn56996)
- L-Lysine [outside] + L-Arginine [inside] <=> L-Lysine [inside] + L-Arginine [outside] (rxn56999)
- H2O + N6-(6-phospho-D-glucosyl)-L-lysine <=> L-Lysine + D-fructose-6-phosphate (rxn57960)
Consumed in:
- NAD + L-Lysine <=> NADH + NH3 + 2 H+ + delta1-Piperideine-2-carboxylate (rxn00308, EC 1.4.1.15)
- H2O + NAD + L-Lysine <=> NADH + NH3 + H+ + Allysine (rxn00309, EC 1.4.1.18)
- H2O + O2 + L-Lysine => NH3 + H2O2 + 2-Oxo-6-aminocaproate (rxn00310, EC 1.4.3.14)
- NADPH + O2 + L-Lysine => H2O + NADP + N6-Hydroxy-L-lysine (rxn00311, EC 1.14.13.59)
- O2 + L-Lysine => H2O + CO2 + 5-Aminopentanamide (rxn00312, EC 1.13.12.2)
- Pyruvate + L-Lysine <=> L-Alanine + Allysine (rxn00315, EC 2.6.1.71)
- Acetyl-CoA + L-Lysine <=> CoA + H+ + N6-Acetyl-L-lysine (rxn00316, EC 2.3.1.-)
- 2-Oxoglutarate + L-Lysine <=> L-Glutamate + Allysine (rxn00317, EC 2.6.1.36)
- L-Lysine => NH3 + L-Pipecolate (rxn00319, EC 4.3.1.28)
- L-Lysine <=> D-Lysine (rxn00320, EC 5.1.1.5, 5.1.1.9)
- L-Lysine <=> L-beta-Lysine (rxn00321, EC 5.4.3.2)
- L-Lysine + H+ => CO2 + Cadaverine (rxn00322, EC 4.1.1.18)
- L-Lysine => H2O + L-Lysine 1,6-lactam (rxn00323, EC 3.5.2.11)
- ATP + L-Lysine + beta-Alanine <=> PPi + AMP + H+ + beta-Alanyl-L-lysine (rxn00659, EC 6.3.2.11)
- L-Lysine + Carbamoylphosphate <=> Phosphate + H+ + L-Homocitrulline (rxn01017, EC 2.1.3.8)
- L-Lysine + Acetylphosphate => Phosphate + H+ + N6-Acetyl-L-lysine (rxn01186, EC 2.3.1.32)
- ATP + L-Lysine + UDP-N-acetylmuramoyl-L-alanyl-D-glutamate <=> ADP + Phosphate + H+ + UDP-N-acetylmuramoyl-L-alanyl-D-glutamyl-L-lysine (rxn02009, EC 6.3.2.7)
- ATP + L-Lysine + UDP-N-acetylmuramoyl-L-alanyl-D-glutamate <=> ADP + Phosphate + H+ + UDP-N-acetylmuramoyl-L-alanyl-gamma-D-glutamyl-L-lysine (rxn02010, EC 6.3.2.7)
- ATP + L-Lysine + Indoleacetate <=> ADP + Phosphate + H+ + N6-[(Indol-3-yl)acetyl]-L-lysine (rxn02221, EC 6.3.2.20)
- ATP + L-Lysine + 0.01 pgly_BS <=> PPi + AMP + H+ + 0.01 lysylpgly_BS (rxn05285)
- 0.4928 L-Glutamate + 0.7723 Glycine + 0.5051 L-Alanine + 0.6114 L-Lysine + 0.2801 L-Aspartate + 0.3653 L-Arginine + 0.4928 L-Glutamine + 0.4091 L-Serine + 0.2145 L-Methionine + 0.1028 L-Tryptophan + 0.3329 L-Phenylalanine + 0.2097 L-Tyrosine + 0.1073 L-Cysteine + 0.6555 L-Leucine + 0.1546 L-Histidine + 0.3041 L-Proline + 0.2801 L-Asparagine + 0.5807 L-Valine + 0.3526 L-Threonine + 0.5107 L-Isoleucine <=> Protein (rxn05296)
- L-Lysine => L-Pipecolate (rxn05850)
- ATP + L-Lysine + tRNA(Lys) <=> PPi + AMP + L-Lysyl-tRNA (rxn06442, EC 6.1.1.6)
- H2O + O2 + L-Lysine => NH3 + H2O2 + Allysine (rxn07429, EC 1.4.3.20)
- ATP + L-Lysine + tRNA(Pyl) <=> PPi + AMP + L-Lysyl-tRNA(Pyl) (rxn07461, EC 6.1.1.25)
- ATP + L-Lysine + tRNA(Lys) <=> PPi + AMP + L-Lysine-tRNA (Lys) (rxn08857, EC 6.1.1.6)
- ATP + L-Lysine + Phosphatidylglycerol dihexadecanoyl <=> PPi + AMP + Palmitoyllysylphophatidylglycerol (rxn10325)
- ATP + L-Lysine + Phosphatidylglycerol ditetradecanoyl <=> PPi + AMP + Myristoyllysylphophatidylglycerol (rxn10326)
- ATP + L-Lysine + Phosphatidylglycerol dioctadecanoyl <=> PPi + AMP + Stearoyllysylphophatidylglycerol (rxn10327)
- ATP + L-Lysine + Diisoheptadecanoylphosphatidylglycerol <=> PPi + AMP + Isoheptadecanoyllysylphophatidylglycerol (rxn10328)
- ATP + L-Lysine + Dianteisoheptadecanoylphosphatidylglycerol <=> PPi + AMP + Anteisoheptadecanoyllysylphophatidylglycerol (rxn10329)
- ATP + L-Lysine + Diisotetradecanoylphosphatidylglycerol <=> PPi + AMP + Isotetradecanoyllysylphophatidylglycerol (rxn10330)
- ATP + L-Lysine + Diisopentadecanoylphosphatidylglycerol <=> PPi + AMP + Isopentadecanoyllysylphophatidylglycerol (rxn10331)
- ATP + L-Lysine + Dianteisopentadecanoylphosphatidylglycerol <=> PPi + AMP + Anteisopentadecanoyllysylphophatidylglycerol (rxn10332)
- ATP + L-Lysine + Diisohexadecanoylphosphatidylglycerol <=> PPi + AMP + Isohexadecanoyllysylphophatidylglycerol (rxn10333)
- ATP + 2 O2 + 2 L-Lysine + L-Threonine + SALC + (R)-3-Hydroxybutanoate + Octadecenoyl-CoA <=> 5 H2O + ADP + Phosphate + CoA + CO2 + 4 H+ + Mycobactin S (rxn10698)
- ATP + 2 NADP + 3.5 O2 + 2 L-Lysine + L-Serine + SALC + (R)-3-Hydroxybutanoate + Octanoyl-CoA <=> 5 H2O + 2 NADPH + ADP + Phosphate + CoA + CO2 + 2 H+ + carboxymycobactin T (R=8 carbon, final carbon is carboxyl group) (rxn10710)
- ATP + 2 O2 + 2 L-Lysine + L-Serine + SALC + (R)-3-Hydroxybutanoate + Octadecenoyl-CoA <=> 5 H2O + ADP + Phosphate + CoA + CO2 + 2 H+ + mycobactin T (rxn10730)
- L-Lysine + 0.02 CDPdiacylglycerol (Saureus) <=> CMP + H+ + 0.02 Phosphatidyllysine_SA2 (rxn10877)
- NADPH + Pyruvate + L-Lysine <=> H2O + NADP + N6-(L-1-carboxyethyl)-L-lysine (rxn11218)
- ATP + L-Lysine + UDP-N-acetylmuramoyl-L-alanyl-D-glutamate => H2O + ADP + Phosphate + UDP-N-acetylmuramoyl-L-alanyl-D-glutamyl-L-lysine (rxn11253)
- 430.6 ATP + 3.6 L-Glutamate + 9.2 Glycine + 8.6 L-Alanine + 7.2 L-Lysine + 3.1 L-Aspartate + 4.1 L-Arginine + 6.4 L-Glutamine + 5.1 L-Serine + 2.5 L-Methionine + 1.7 L-Tryptophan + 3.8 L-Phenylalanine + 2.7 L-Tyrosine + 3.4 L-Cysteine + 8.7 L-Leucine + 1.5 L-Histidine + 3.5 L-Proline + 5.9 L-Asparagine + 7.2 L-Valine + 5.6 L-Threonine + 6.1 L-Isoleucine <=> 430.6 ADP + 430.6 Phosphate + 100 PROT (rxn11295)
- ATP + 2 NADP + 3 O2 + 2 L-Lysine + L-Serine + SALC + (R)-3-Hydroxybutanoate + Octanoyl-CoA <=> 5 H2O + 2 NADPH + ADP + Phosphate + CoA + CO2 + 4 H+ + carboxymycobactin-T--R8-carbon--final-carbon-is-carboxyl-group (rxn13487)
- ATP + L-Lysine + [tRNA(Ile2)]-cytidine34 <=> H2O + PPi + AMP + [tRNA(Ile2)]-lysidine34 (rxn16439, EC 6.3.4.19)
- ATP + L-Lysine + PYL-tRNA <=> PPi + AMP + H+ + Lysyl-PYL-tRNAs (rxn18996, EC 6.1.1.25)
- L-Lysine <=> (2R,3R)-3-methylornithine (rxn19159, EC 5.4.99.58)
- Acetyl-CoA + L-Lysine <=> CoA + H+ + N6-acetyl-L-lysine (rxn20056, EC 2.3.1.32)
- ATP + L-Lysine + LYS-tRNAs <=> PPi + AMP + H+ + Charged-LYS-tRNAs (rxn20058, EC 6.1.1.6)
- NAD + L-Lysine <=> NADH + NH3 + 2 H+ + delta1-Piperideine-6-L-carboxylate (rxn20059, EC 1.4.1.18)
- L-Lysine + Acetylphosphate => Phosphate + H+ + N6-acetyl-L-lysine (rxn20060, EC 2.3.1.32)
- L-Glutamate + L-Lysine + L-Arginine + 2 L-Serine + L-Tyrosine + 2 L-Threonine + L-2,4-Diaminobutyrate + 2 N5-formyl-N5-hydroxy-L-ornithine <=> 12 H2O + ferribactin (rxn21417)
- L-Lysine + L-Arginine <=> Ornithine + Homoarginine (rxn23362)
- ATP + L-Lysine + (2R,3R)-3-methylornithine <=> ADP + Phosphate + H+ + (2R,3R)-3-methylornithinyl-N6-lysine (rxn23366)
- ATP + L-Lysine + D-Ornithine <=> ADP + Phosphate + H+ + D-ornithyl-Nepsilon-L-lysine (rxn23369)
- ATP + L-Lysine + tRNA-Ile2 <=> PPi + AMP + 2 H+ + Lysidine-tRNA-Ile2 (rxn23756, EC 6.3.4.19)
- L-Lysine <=> (R)-beta-lysine (rxn26135, EC 5.4.3.-)
- L-Lysine + CPLX0-7669 <=> CPLX0-7670 (rxn28705)
- 0.378 L-Glutamate + 0.74 Glycine + 0.624 L-Alanine + 0.38 L-Lysine + 0.417 L-Aspartate + 0.319 L-Arginine + 0.529 L-Serine + 0.372 L-Methionine + 0.272 L-Tryptophan + 0.336 L-Phenylalanine + 0.307 L-Tyrosine + 0.423 L-Leucine + 0.358 L-Histidine + 0.483 L-Proline + 0.474 L-Valine + 0.467 L-Threonine + 0.423 L-Isoleucine + 0.231 L-Cystine <=> Amino acid (rxn31586)
- 1.527 L-Glutamate + 0.044 Glycine + 1.153 L-Alanine + 5.7e-05 L-Lysine + 0.414 L-Aspartate + 0.096 L-Arginine + 0.612 L-Serine + 0.123 L-Methionine + 0.004 L-Tryptophan + 0.313 L-Phenylalanine + 0.244 L-Tyrosine + 1.509 L-Leucine + 0.091 L-Histidine + 0.762 L-Proline + 0.249 L-Valine + 0.175 L-Threonine + 0.464 L-Isoleucine + 0.031 L-Cystine <=> Protein (rxn31601)
- L-Lysine <=> L-Lysine_biomass (rxn34288)
- ATP + L-Lysine + beta-Alanine <=> ADP + Phosphate + H+ + beta-Alanyl-L-lysine (rxn39275)
- ATP + L-Lysine + (2R,3R)-3-methylornithine <=> Products of ATP breakdown + (2R,3R)-3-methylornithinyl-N6-lysine (rxn39966)
- L-Lysine + 8-Amino-7-oxononanoate <=> 7-8-Diaminononanoate + Allysine (rxn40439, EC 2.6.1.105)
- ATP + L-Lysine + 16S-rRNA-cytidine1402 <=> PPi + AMP + H+ + Lysidine-tRNA-Ile2 (rxn41261, EC 6.3.4.19)
- 11 ATP + L-Glutamate + L-Lysine + L-Arginine + 2 L-Serine + L-Tyrosine + 2 L-Threonine + L-2,4-Diaminobutyrate + 2 N5-formyl-N5-hydroxy-L-ornithine => H2O + 11 PPi + 11 AMP + 11 H+ + ferribactin (rxn42091)
- ATP + L-Lysine + LYS-tRNAs <=> PPi + AMP (rxn42935, EC 6.1.1.6)
- L-Lysine => delta1-Piperideine-6-L-carboxylate (rxn44307)
- 2-Oxoglutarate + L-Lysine <=> L-Glutamate + 2-Oxo-6-aminocaproate (rxn44879)
- O2 + 2-Oxoglutarate + L-Lysine => CO2 + Succinate + (3S)-3-hydroxy-L-lysine (rxn51240)
- O2 + 2-Oxoglutarate + L-Lysine => CO2 + Succinate + (4R)-4-hydroxy-L-lysine (rxn51545)
- ATP + L-Lysine + cytidine(34) in tRNA(Ile2) <=> PPi + AMP + H+ + lysidine(34) in tRNA(Ile2) (rxn51784)
- O2 + 2-Oxoglutarate + L-Lysine + H+ + Cl- => H2O + CO2 + Succinate + 4-chloro-L-lysine (rxn54752)
- L-Lysine + 7-cyano-7-carbaguanosine(15) in tRNA <=> 7-N-[(5S)-5-amino-5-carboxypentyl]formamidino-7-deazaguanosine(15) in tRNA (rxn55421)
- NADP + L-Lysine <=> NADPH + NH3 + 2 H+ + delta1-Piperideine-6-L-carboxylate (rxn55743)
- H2O + NADP + L-Lysine <=> NADPH + NH3 + H+ + Allysine (rxn55744)
- 12 ATP + L-Glutamate + L-Lysine + L-Aspartate + Ornithine + L-Phenylalanine + L-Cysteine + L-Leucine + L-Histidine + L-Asparagine + 3 L-Isoleucine => H2O + 12 PPi + 12 AMP + 12 H+ + Bacitracin A (rxn56737)
- O2 + L-Lysine + Donor-H2 <=> H2O + 5-HYDROXY-L-LYSINE + Acceptor (rxn57091)
- 11 ATP + L-Glutamate + L-Lysine + L-Arginine + 2 L-Serine + L-Tyrosine + 2 L-Threonine + Myristoyl-CoA + L-2,4-Diaminobutyrate + 2 N5-formyl-N5-hydroxy-L-ornithine => H2O + CoA + 11 PPi + 11 AMP + 12 H+ + myristoylated pyoverdine intermediate (rxn58261)
- ATP + L-Lysine + a holo-[MxcG non-ribosomal peptide synthase] <=> PPi + AMP (rxn58307)
- ATP + L-Lysine + a holo-[L-lysyl-carrier protein] <=> PPi + AMP + an L-lysyl-[L-lysyl-carrier protein] (rxn58309)
- L-Lysine + D-Glucose <=> H2O + fructoselysine (rxn58910)
- L-Lysine + D-Fructose <=> H2O + N6-(D-glucosyl)-L-lysine (rxn59893)
- ATP + L-Lysine + H+ <=> PPi + (L-lysyl)adenylate (rxn60156)
- L-Lysine + D-Glucose <=> H2O + N1-(1-deoxy-D-fructos-1-yl)-L-lysine (rxn60278)